MNXR115887: formylmethanofuran:ferredoxin oxidoreductase

Reaction: CO2 (MNXM13) + 2 a reduced ferredoxin [iron-sulfur] cluster (MNXM169) + Methanofuran (MNXM726268) = 2 an oxidized ferredoxin [iron-sulfur] cluster (MNXM178) + Formylmethanofuran (MNXM726624) + H2O (WATER)
Not balanced or not checked.
EC numbers: 1.2.7.12 (formylmethanofuran dehydrogenase)

The same reaction in each source database:
- KEGG R11743 (formylmethanofuran:ferredoxin oxidoreductase): Formylmethanofuran + 2 Oxidized ferredoxin + H2O <=> Methanofuran + 2 Reduced ferredoxin + CO2 + 2 H+
- MetaCyc FORMYLMETHANOFURAN-DEHYDROGENASE-RXN: 2 an oxidized ferredoxin [iron-sulfur] cluster + a formylmethanofuran + H2O <=> 2 a reduced ferredoxin [iron-sulfur] cluster + a methanofuran + CO2 + H+
